# V-type proton ATPase 116 kDa subunit a isoform 2 (gene ATP6V0A2, UniProt O97681, BMDBP00740)

Organism: Bos taurus
Type: enzyme
General function: Energy production and conversion
Specific function: Part of the proton channel of V-ATPases. Essential component of the endosomal pH-sensing machinery. May play a role in maintaining the Golgi functions, such as glycosylation maturation, by controlling the Golgi pH (By similarity). In aerobic conditions, involved in intracellular iron homeostasis, thus triggering the activity of Fe(2+) prolyl hydroxylase (PHD) enzymes, and leading to HIF1A hydroxylation and subsequent proteasomal degradation (By similarity).

## Associated metabolites
Hydrogen